KLF11-mediated modulation of the TGFB signaling pathway in normal cells and tumors
The Distinct Roles of Transcriptional Factor KLF11 in Normal Cell Growth Regulation and Cancer as a Mediator of TGF-β Signaling Pathway. Lili Lin, et al. Int J Mol Sci. 2020 Apr;21(8):2928. PMC7215894, F1

KLF11-mediated modulation of the TGF-β signaling pathway in normal cells and tumors. An activated TGF-β ligand binds to the type 2 domain of the TGF-β receptor, which then recruits and phosphorylates a type 1 receptor. The type 1 receptor then recruits and phosphorylates a receptor-regulated Smad (R-smad). The R-smad then binds to the common smad, Smad 4, and forms a heterodimeric complex. The Smad complex translocates to the nucleus to induce the expression of KLF11. In normal cells, the KLF11-Sin3A-HDAC complex binds to the promoters of Smad7 and represses its expression, which acts as a negative feedback loop of the TGF-β–Smads signaling pathway. However, in some tumors, RAS was activated by tumor-promoting substances/growth factors. Ras phosphates KLF11 by the RAS–MEK–ERK pathway, which leads to the disruption of the KLF11–mSin3a interaction, resulting in the termination of the inhibitory KLF11-mediated Smad7 loop.

Automatic matches of the figure's words to Homo sapiens gene names (unchecked): TGFBR1, SMAD4, SIN3A, KLF11
Automatic matches of the figure's words to Mus musculus gene names (unchecked): Tgfbr2, Tgfbr1, Smad4, ras, Sin3a, Klf11, Smad7
